MNXR184466: narbonolide synthase

Reaction: malonyl-CoA (MNXM1106093) + 5 NADPH (MNXM738702) = 7 CO2 (MNXM13) + 5 NADP(+) (MNXM5) + 7 CoA (MNXM727276) + narbonolide (MNXM7588) + 2 H2O (WATER)
Not balanced or not checked.
EC numbers: 2.3.1.240 (narbonolide synthase)

The same reaction in each source database:
- ModelSEED rxn42178: 5 NADPH + 12 H+ + Malonyl-CoA = 2 H2O + 5 NADP + 7 CoA + 7 CO2 + Narbonolide
